Active Site of PurB
Structural Biology of the Purine Biosynthetic Pathway. Yang Zhang, et al. Cell Mol Life Sci. ;65(23):3699-3724. PMC2596281, Figure 16

Active Site of PurB. The chain id for each residue is given in parentheses. Hydrogen bonds are indicated by dashed lines. Proposed catalytic residues are highlighted by rectangular frames.
